an N-(2-hydroxy-very-long-chain fatty acyl)-(R)-4-hydroxysphingoid base + a 1,2-diacyl-sn-glycero-3-phospho-(1D-myo-inositol) = an inositol-1-phospho-N-(2-hydroxy-very-long-chain fatty acyl)-4R-hydroxysphingoid base + a 1,2-diacyl-sn-glycerol
Rhea reaction RHEA:64592

Left side:
- an N-(2-hydroxy-very-long-chain fatty acyl)-(R)-4-hydroxysphingoid base [N-(2-hydroxy-very-long-chain fatty acyl)-(R)-4-hydroxysphingoid base]: CHEBI:155929; formula C6H11NO5R2, charge 0; SMILES [1*][C@@H](O)[C@@H](O)[C@H](CO)NC(=O)C([2*])O
- a 1,2-diacyl-sn-glycero-3-phospho-(1D-myo-inositol) [1-phosphatidyl-1D-myo-inositol(1−)]: CHEBI:57880; formula C11H16O13PR2, charge -1; SMILES *C(=O)OC[C@H](COP(=O)([O-])O[C@@H]1[C@H](O)[C@H](O)[C@@H](O)[C@H](O)[C@H]1O)OC(*)=O
Right side:
- an inositol-1-phospho-N-(2-hydroxy-very-long-chain fatty acyl)-4R-hydroxysphingoid base [inositol-1-phospho-N-(2-hydroxy-very-long-chain fatty acyl)-4R-hydroxysphingoid base(1−)]: CHEBI:144720; formula C12H21NO13PR2, charge -1; SMILES [1*][C@@H](O)[C@@H](O)[C@H](COP(=O)([O-])O[C@@H]1[C@H](O)[C@H](O)[C@@H](O)[C@H](O)[C@H]1O)NC(=O)C([2*])O
- a 1,2-diacyl-sn-glycerol [1,2-diacyl-sn-glycerol]: CHEBI:17815; formula C5H6O5R2, charge 0; SMILES [1*]C(=O)OC[C@H](CO)OC([2*])=O
Reaction SMILES (left to right): [1*][C@@H](O)[C@@H](O)[C@H](CO)NC(=O)C([2*])O.*C(=O)OC[C@H](COP(=O)([O-])O[C@@H]1[C@H](O)[C@H](O)[C@@H](O)[C@H](O)[C@H]1O)OC(*)=O>>[1*][C@@H](O)[C@@H](O)[C@H](COP(=O)([O-])O[C@@H]1[C@H](O)[C@H](O)[C@@H](O)[C@H](O)[C@H]1O)NC(=O)C([2*])O.[1*]C(=O)OC[C@H](CO)OC([2*])=O
Status: approved, chemically balanced.
General form of 1 reaction(s):
- an N-(2R-hydroxy-very-long-chain fatty acyl)-(R)-4-hydroxysphingoid base + a 1,2-diacyl-sn-glycero-3-phospho-(1D-myo-inositol) = a 1D-myo-inositol-1-phospho-N-[(R)-2-hydroxy-very-long-chain fatty acyl]-(R)-4-hydroxysphingoid base + a 1,2-diacyl-sn-glycerol (RHEA:64536)

Literature: PMID:19726565, PMID:10888667, PMID:9092515
